Putative therapeutic mechanisms of action of 11-de in 6-OHDA-induced cell death
Neuroprotective Effect of the Marine-Derived Compound 11-Dehydrosinulariolide through DJ-1-Related Pathway in In Vitro and In Vivo Models of Parkinson’s Disease. Chien-Wei Feng, et al. Mar Drugs. 2016 Oct;14(10):187. PMC5082335, Figure 8

Putative therapeutic mechanisms of action of 11-de in 6-OHDA-induced cell death. 6-OHDA increases the upregulation of DJ-1 protein expression and translocates from the cytosol into the nucleus and mitochondria. The cytosolic DJ-1 inhibits downstream signaling via PTEN. The 6-OHDA-induced downregulation of PTEN activates the Akt pathway and its downstream Nrf2 and p-CREB pathways. Activation of Akt induces Nrf2 translocation into the nucleus, and results in the upregulation of HO-1, but not SOD-1. Moreover, 6-OHDA increases the translocation of p-CREB into nucleus and the upregulation of BDNF expression. The compound 11-de not only significantly enhanced 6-OHDA-induced upregulation of cytosolic DJ-1 expression but also promoted DJ-1 translocation into mitochondria and the nucleus. In contrast, 11-de activates Akt and induces the upregulation of Nrf2 and p-CREB. The 11-de-induced upregulation of DJ-1 inhibits downstream PTEN and attenuates the 6-OHDA-induced downregulation of Akt. The translocation of Nrf2 into the nucleus leads to the upregulation of HO-1 and SOD-1 expression. In contrast, 11-de also increases the expression of p-CREB, and increases its binding affinity with the CRE domain. In addition, 11-de upregulates expression that is downstream of the p-CREB pathway, such as BDNF expression.
